ATXN7: innate immunity interactions
Curated in InnateDB. Organism: Homo sapiens.

- ATXN7 interacts with LTBP4 (physical association). affinity chromatography technology, PMID 21078624; pull down, epithelial cell, embryonic kidney cell line, PMID 21078624
- ATXN7 interacts with NOC2L (physical association). affinity chromatography technology, PMID 21078624; pull down, epithelial cell, embryonic kidney cell line, PMID 21078624
- CEP72 interacts with ATXN7 (physical association). affinity chromatography technology, PMID 21078624; pull down, epithelial cell, embryonic kidney cell line, PMID 21078624
- MEGF8 interacts with ATXN7 (physical association). affinity chromatography technology, PMID 21078624; pull down, epithelial cell, embryonic kidney cell line, PMID 21078624
- NUP62 interacts with ATXN7 (physical association). affinity chromatography technology, PMID 21078624; pull down, epithelial cell, embryonic kidney cell line, PMID 21078624